MNXR156621: EX M02446

Reaction: maltoheptaose [side 1] = maltoheptaose [side 2]
Mass and charge balanced. Transport between compartments.
Compounds:
- maltoheptaose (MNXM1092276; chebi:62010), C42H72O36, charge 0, SMILES O=C[C@H](O)[C@@H](O)[C@H](O[C@H]1O[C@H](CO)[C@@H](O[C@H]2O[C@H](CO)[C@@H](O[C@H]3O[C@H](CO)[C@@H](O[C@H]4O[C@H](CO)[C@@H](O[C@H]5O[C@H](CO)[C@@H](O[C@H]6O[C@H](CO)[C@@H](O)[C@H](O)[C@H]6O)[C@H](O)[C@H]5O)[C@H](O)[C@H]4O)[C@H](O)[C@H]3O)[C@H](O)[C@H]2O)[C@H](O)[C@H]1O)[C@H](O)CO

The same reaction in each source database:
- BiGG EX_M02446_e (EX M02446): Maltoheptaose [model boundary] = Maltoheptaose [extracellular]
